DTDP-4-acetamido-4,6-dideoxygalactose biosynthesis: steps and enzymes across species

Class: Nucleotide-sugar biosynthesis. Curated in 2 organisms.

Members:
- Glucose-1-phosphate thymidylyltransferase 2 (EC 2.7.7.24), 2 proteins: dTTP + alpha-D-glucose 1-phosphate + H(+) = dTDP-alpha-D-glucose + diphosphate
- dTDP-glucose 4,6-dehydratase 2 (EC 4.2.1.46), 1 protein: dTDP-alpha-D-glucose = dTDP-4-dehydro-6-deoxy-alpha-D-glucose + H2O
